A KEGG ortholog group

Functional classification:
KEGG Orthology (KO) > Brite Hierarchies > Protein families: metabolism > Protein phosphatases and associated proteins
KEGG Orthology (KO) > Brite Hierarchies > Protein families: signaling and cellular processes > Cell adhesion molecules
Enzymes > 3. Hydrolases > 3.1  Acting on ester bonds > 3.1.3  Phosphoric-monoester hydrolases > 3.1.3.48  protein-tyrosine-phosphatase
Protein phosphatases and associated proteins > Protein tyrosine phosphatases (PTPs) > Class I PTPs (Classical) > Receptor PTPs
Cell adhesion molecules > Immunoglobulin superfamily > Type II RPTP family

Name of this ortholog: receptor-type tyrosine-protein phosphatase kappa
KEGG ortholog K06776
Symbol: PTPRK
EC: 3.1.3.48

Genes in model organisms:
Homo sapiens (human): PTPRK
Mus musculus (house mouse): Ptprk
Rattus norvegicus (rat): Ptprk
Danio rerio (zebrafish): ptprk

Cross-references:
GO: 0005001

References:
Fuchs M et al. Association of human protein-tyrosine phosphatase kappa with members of the armadillo family. J Biol Chem 271:16712-9 (1996) PMID:8663237
Tarcic G et al. An unbiased screen identifies DEP-1 tumor suppressor as a phosphatase controlling EGFR endocytosis. Curr Biol 19:1788-98 (2009) doi:10.1016/j.cub.2009.09.048
